One subsystem of iRhto1108C (BioModels MODEL2408140001), a genome-scale metabolic model of an unnamed organism: 5 reactions and 5 genes.
The model assigns no subsystems; reactions are grouped by the KEGG pathway of their KEGG reaction, so a group may be only a fragment of its pathway.

reaction | equation | compartment | EC | gene rule | PMID
glutaminase | L-glutamine + H2O => L-glutamate + ammonium | cytoplasm | 3.5.1.2 | rt5611 | -
glutamate dehydrogenase (NAD) | L-glutamate + H2O + NAD => 2-oxoglutarate + H+ + NADH + ammonium | cytoplasm | 1.4.1.2 | GDH2 [rt1488] | -
glutamate dehydrogenase (NADP) | 2-oxoglutarate + H+ + NADPH + ammonium => L-glutamate + H2O + NADP(+) | cytoplasm | 1.4.1.4 | GDH3 [rt3880] | -
glutamate racemase | L-glutamate <=> D-Glutamate | cytoplasm | 5.1.1.3 | rt4701 | -
glutaminase | L-glutamine + H2O => L-glutamate + ammonium | extracellular | 3.5.1.2 | ASP3-4,ASP3-1 [rt1675] or ASP3-4,ASP3-1 [rt5259] | -

Genes: GDH2, GDH3, rt5611, rt4701, ASP3-4,ASP3-1

Subsystem: D-Glutamine and D-glutamate metabolism